A compound

Properties
  Formula: C4H8O2S2
  Exact mass: 151.9966
  Mol weight: 152.24

Reactions
  Phylloquinone + this compound + H2O <=> Vitamin K1 epoxide + Dithiothreitol (R03511, EC 1.17.4.4)
  3-Hydroxy-vitamin K + this compound <=> Vitamin K1 epoxide + Dithiothreitol (R03512, EC 1.17.4.5)
  Vitamin K + this compound + H2O <=> Vitamin K epoxide + Dithiothreitol (R03645, EC 1.17.4.4)
  2-Hydroxy-vitamin K + this compound <=> Vitamin K1 epoxide + Dithiothreitol (R05830, EC 1.17.4.5)
  2,3-Epoxymenaquinone + Dithiothreitol <=> Menaquinone + this compound + H2O (R09992, EC 1.17.4.4)

Name of this compound: Oxidized dithiothreitol
KEGG compound C01119

Cross-references
  CAS: 51621-02-4
  PubChem: 4350
  ChEBI: 16912 42147
  PDB-CCD: DTD[PDBj]
  J-GLOBAL: J37.430J
